crfb4 (ZFIN:ZDB-GENE-070905-3)
Organism: Danio rerio
Type: Gene Ontology causal activity model

Annotated activities:
- crfb4 has cytokine receptor activity [sequence similarity: PMID 17371995]
Other statements:
- crfb4 (located in membrane) [author statement without traceable support: PMID 17371995]